# RNF157 (ring finger protein 157)

Organism: Homo sapiens
Source: PhosphoSitePlus regulatory sites

Modified sites with a known effect (4):
- S660 phosphorylation: NAQRRRLsSSSLEDS | function: protein degradation; molecular association, regulation; ubiquitination | protein binding: CDH1 (induced) | PMID 28655764
- S661 phosphorylation: AQRRRLSsSSLEDSE | function: protein degradation; molecular association, regulation; ubiquitination | protein binding: CDH1 (induced) | PMID 28655764
- S662 phosphorylation: QRRRLSSsSLEDSET | function: protein degradation; molecular association, regulation; ubiquitination | protein binding: CDH1 (induced) | PMID 28655764
- S663 phosphorylation: RRRLSSSsLEDSETR | function: protein degradation; molecular association, regulation; ubiquitination | protein binding: CDH1 (induced) | PMID 28655764

Protein type: UBIQUITIN LIGASE; Ubiquitin conjugating system; Ubiquitin ligase
UniProt: Q96PX1
